Phosphoglycerate mutase 2 (gene PGAM2, UniProt Q32KV0, BMDBP00919)

Organism: Bos taurus
Type: enzyme
EC: 5.4.2.11, 5.4.2.4
General function: Carbohydrate transport and metabolism
Specific function: Interconversion of 3- and 2-phosphoglycerate with 2,3-bisphosphoglycerate as the primer of the reaction. Can also catalyze the reaction of EC 5.4.2.4 (synthase), but with a reduced activity.

Reactions:
3-Phosphoglyceric acid <=> 2-Phospho-D-glyceric acid

Pathways:
Gluconeogenesis (SMP0087223); Glycolysis (SMP0087222); Warburg Effect (SMP0087270)

Associated metabolites:
2-Phosphoglyceric acid; 3-Phosphoglyceric acid; Glyceric acid 1,3-biphosphate; 2,3-Diphosphoglyceric acid; 2-Phospho-D-glyceric acid